19,20-epoxy-(4Z,7Z,10Z,13Z,16Z)-docosapentaenoate (cpd37448) in ModelSEED biochemistry

formula C22H31O3, charge -1; SMILES CCC1OC1C/C=C\C/C=C\C/C=C\C/C=C\C/C=C\CCC(=O)[O-]; InChIKey OSXOPUBJJDUAOJ-MBYQGORISA-M

Synonyms: (+/-)19(20)-EpDPA; (+/-)19(20)-EpDPE; (4Z,7Z,10Z,13Z,16Z)-18-(3-ethyloxiran-2-yl)octadeca-4,7,10,13,16-pentaenoate; (4Z,7Z,10Z,13Z,16Z)-19,20-epoxydocosapentaenoate; 19(20)-EpDPA; 19(20)-EpDPE; 19(20)-epoxy-4Z,7Z,10Z,13Z,16Z-docosapentaenoate; 19,20-EDP

MetaCyc CPD66-114; ChEBI 133931

Formed in:
- O2 + Docosahexaenoic acid + reduced [NADPH--hemoprotein reductase] <=> H2O + H+ + 19,20-epoxy-(4Z,7Z,10Z,13Z,16Z)-docosapentaenoate + oxidized [NADPH--hemoprotein reductase] (rxn53069)
- O2 + Docosahexaenoic acid + Reduced flavin <=> H2O + H+ + Flavin + 19,20-epoxy-(4Z,7Z,10Z,13Z,16Z)-docosapentaenoate (rxn59738)
Consumed in:
- H2O + 19,20-epoxy-(4Z,7Z,10Z,13Z,16Z)-docosapentaenoate <=> 19,20-DiHDPE (rxn57127)